Estrogen biosynthetic process (Mouse)
GO-CAM causal activity model. Organism: Mus musculus.
Gene products: Akr1c6, Cyp17a1, Cyp19a1, Hsd17b1, Hsd17b12, Hsd17b3, Hsd17b6, Hsd17b7, Hsd17b8

Activities:
1. steroid 17-alpha-monooxygenase activity, enabled by Cyp17a1 [PMID 15169901]
   hydron + dioxygen + 17alpha-hydroxyprogesterone + NADPH(4-) => acetaldehyde + water + androst-4-ene-3,17-dione + NADP(3-)
   occurs in: endoplasmic reticulum membrane [PMID 15169901]
   part of: androgen biosynthetic process [PMID 6090441]
   provides input for step 6 (Cyp19a1 steroid hydroxylase activity); step 2 (Hsd17b3 testosterone dehydrogenase (NADP+) activity)
2. testosterone dehydrogenase (NADP+) activity, enabled by Hsd17b3 [PMID 32557858]
   hydron + androst-4-ene-3,17-dione + NADPH(4-) => testosterone + NADP(3-)
   occurs in: endoplasmic reticulum membrane [PMID 23183177]
   part of: androgen biosynthetic process [PMID 32557858]
   provides input for step 3 (Cyp19a1 steroid hydroxylase activity)
3. steroid hydroxylase activity, enabled by Cyp19a1 [PMID 1491788]
   hydron + dioxygen + testosterone + NADPH(4-) => water + formate + 17beta-estradiol + NADP(3-)
   occurs in: endoplasmic reticulum [PMID 8440194]
   part of: estrogen biosynthetic process [PMID 16754860]
   provides input for step 9 (Akr1c6 estradiol 17-beta-dehydrogenase [NAD(P)+] activity); step 5 (Hsd17b12 estradiol 17-beta-dehydrogenase [NAD(P)+] activity); step 4 (Hsd17b8 estradiol 17-beta-dehydrogenase [NAD(P)+] activity); step 8 (Hsd17b6 estradiol 17-beta-dehydrogenase [NAD(P)+] activity)
4. estradiol 17-beta-dehydrogenase [NAD(P)+] activity, enabled by Hsd17b8 [PMID 9712896]
   NADP(+) + 17beta-estradiol => estrone + NADPH + hydron [PMID 9712896]
   occurs in: endoplasmic reticulum [PMID 9712896]
   part of: estrogen biosynthetic process [PMID 9712896]
5. estradiol 17-beta-dehydrogenase [NAD(P)+] activity, enabled by Hsd17b12 [PMID 25961203]
   17beta-estradiol + NADP(3-) => hydron + estrone + NADPH(4-)
   occurs in: endoplasmic reticulum membrane [PMID 12482854]
   part of: estrogen biosynthetic process [PMID 25961203]
6. steroid hydroxylase activity, enabled by Cyp19a1 [PMID 7669221, PMID 8440194, PMID 9618522]
   hydron + dioxygen + androst-4-ene-3,17-dione + NADPH(4-) => water + formate + estrone + estrone + NADP(3-)
   occurs in: endoplasmic reticulum [PMID 8440194]
   part of: estrogen biosynthetic process [PMID 8440194, PMID 9618522]
7. estradiol 17-beta-dehydrogenase [NAD(P)+] activity, enabled by Hsd17b7 [PMID 12732193, PMID 9658408]
   hydron + estrone + NADPH(4-) => 17beta-estradiol + NADP(3-) [PMID 12732193, PMID 18804447]
   occurs in: endoplasmic reticulum membrane [PMID 12829805]
   part of: estrogen biosynthetic process [PMID 9658408]
8. estradiol 17-beta-dehydrogenase [NAD(P)+] activity, enabled by Hsd17b6 [PMID 10537158]
   NADP(3-) + 17beta-estradiol => estrone + NADPH(4-) + hydron
   occurs in: endoplasmic reticulum [PMID 10537158]
   part of: estrogen biosynthetic process [PMID 10537158]
9. estradiol 17-beta-dehydrogenase [NAD(P)+] activity, enabled by Akr1c6 [PMID 7737980]
   17beta-estradiol + NADP(+) => hydron + NADPH + estrone
   occurs in: cytosol [PMID 7737980]
   part of: estrogen biosynthetic process [PMID 7737980]
10. estradiol 17-beta-dehydrogenase [NAD(P)+] activity, enabled by Hsd17b1 [PMID 8612620, PMID 9658408]
   estrone + hydron + NADPH(4-) => 17beta-estradiol + NADP(3-)
   occurs in: cytosol [PMID 36830409]
   part of: estrogen biosynthetic process [PMID 9658408]